# Ruvbl2 (RuvB-like AAA ATPase 2)

Organism: Mus musculus
Source: TRRUST v2
Content: regulatory links found by sentence-based text mining and checked by hand

Repressed targets (1):
- Cdkn2c (cyclin dependent kinase inhibitor 2C): PMID 24167278
